Diacetyl
Homo sapiens, Comparative Toxicogenomics Database, MeSH D003931

Diacetyl results in decreased expression of mRNA:
- CC2D2A, CDC20B, CFAP221, CFAP70, DNAAF1, DNAH12, DNAH3, DNAH6, DNAI1, MACROD2, MIR205HG, PAPSS2, PROM1, PTGS2, PTHLH, SORCS2, SPAG17, TEKT1 (PMID 30710127)
- CCNB1, CDK1 (PMID 37399938)
- IL6 (PMID 31381966)

Diacetyl results in increased expression of mRNA:
- GSTA1, MMP9, NFKB1, PTGES2, TNF (PMID 31381966)
- ALDH1A3, DHRS9, TAX1BP3 (PMID 30710127)

Diacetyl results in decreased expression of protein:
- ALDH7A1, DSP, ITGA6, ITGAV, ITGB4, KRT19, NNT, PKP1 (PMID 34031698)

Diacetyl results in increased expression of protein:
- PSMB5, PSMC1, SQSTM1, TRIP12, UBE2L3, UCHL5, USP14 (PMID 34031698)

Diacetyl results in increased secretion of protein:
- AREG, HBEGF, TGFA (PMID 30851105)
- MMP9, SLPI (PMID 31381966)

Diacetyl results in increased phosphorylation of protein:
- EGFR, MAPK1, MAPK3 (PMID 30851105)

Diacetyl analog affects the expression of mRNA:
- CXCL8, IL6 (PMID 20200221)

Diacetyl results in decreased activity of protein:
- B3GAT3 (PMID 11986319)

Diacetyl affects the expression of mRNA:
- SLPI (PMID 31381966)

Diacetyl affects the expression of protein alternative form:
- TP63 (PMID 32112875)

Interactions in context:
- AKR1B1 protein results in increased reduction of Diacetyl (PMID 23295224)
- [AKR1B1 protein results in increased reduction of Diacetyl] which results in increased chemical synthesis of Acetoin (PMID 23295224)
- AKR1B10 protein results in increased reduction of Diacetyl (PMID 23295224)
- [AKR1B10 protein results in increased reduction of Diacetyl] which results in increased chemical synthesis of Acetoin (PMID 23295224)
- Uridine Diphosphate Glucuronic Acid inhibits the reaction [Diacetyl results in decreased activity of B3GAT3 protein] (PMID 11986319)
- 2-(2-amino-3-methoxyphenyl)-4H-1-benzopyran-4-one inhibits the reaction [Diacetyl results in increased expression of and results in increased secretion of CXCL8 protein] (PMID 30851105)
- Diacetyl results in increased expression of and results in increased secretion of CXCL8 protein (PMID 30851105)
- N-((2-(hydroxyaminocarbonyl)methyl)-4-methylpentanoyl)-3-(2'-naphthyl)alanylalanine, 2-aminoethylamide inhibits the reaction [Diacetyl results in increased expression of and results in increased secretion of CXCL8 protein] (PMID 30851105)
- RTKI cpd inhibits the reaction [Diacetyl results in increased expression of and results in increased secretion of CXCL8 protein] (PMID 30851105)
- 1,2-naphthoquinone inhibits the reaction [[[DCXR protein co-treated with NAD] results in increased reduction of Diacetyl] which results in increased chemical synthesis of Acetoin] (PMID 28595002)
- 1,4-naphthoquinone inhibits the reaction [[[DCXR protein co-treated with NAD] results in increased reduction of Diacetyl] which results in increased chemical synthesis of Acetoin] (PMID 28595002)
- 9,10-phenanthrenequinone inhibits the reaction [[[DCXR protein co-treated with NAD] results in increased reduction of Diacetyl] which results in increased chemical synthesis of Acetoin] (PMID 28595002)
- Butyric Acid inhibits the reaction [[DCXR protein co-treated with NADP] results in increased reduction of Diacetyl] (PMID 28595002)
- [DCXR protein co-treated with NADP] results in increased reduction of Diacetyl (PMID 28595002)
- [DCXR protein co-treated with NAD] results in increased reduction of Diacetyl (PMID 28595002)
- [[DCXR protein co-treated with NAD] results in increased reduction of Diacetyl] which results in increased chemical synthesis of Acetoin (PMID 28595002)
- Diacetyl inhibits the reaction [[DCXR protein results in increased metabolism of Vitamin K 3] which results in increased chemical synthesis of Superoxides] (PMID 28595002)
- Heptanoic Acids inhibits the reaction [[DCXR protein co-treated with NADP] results in increased reduction of Diacetyl] (PMID 28595002)
- hexanoic acid inhibits the reaction [[DCXR protein co-treated with NADP] results in increased reduction of Diacetyl] (PMID 28595002)
- Pentanoic Acids inhibits the reaction [[DCXR protein co-treated with NADP] results in increased reduction of Diacetyl] (PMID 28595002)
- Vitamin K 3 inhibits the reaction [[[DCXR protein co-treated with NAD] results in increased reduction of Diacetyl] which results in increased chemical synthesis of Acetoin] (PMID 28595002)
- N-((2-(hydroxyaminocarbonyl)methyl)-4-methylpentanoyl)-3-(2'-naphthyl)alanylalanine, 2-aminoethylamide inhibits the reaction [Diacetyl results in increased phosphorylation of EGFR protein] (PMID 30851105)
- benzyloxycarbonylleucyl-leucyl-leucine aldehyde affects the reaction [Diacetyl affects the expression of and affects the ubiquitination of KRT5 protein] (PMID 32112875)
- Diacetyl affects the expression of and affects the ubiquitination of KRT5 protein (PMID 32112875)
- RTKI cpd inhibits the reaction [Diacetyl results in increased phosphorylation of MAPK1 protein] (PMID 30851105)
- RTKI cpd inhibits the reaction [Diacetyl results in increased phosphorylation of MAPK3 protein] (PMID 30851105)

Effects on cell and tissue processes:
- Diacetyl results in increased cell death, in Bronchi, Epithelial Cells, Cells, Cultured (PMID 32112875)
- Diacetyl results in decreased cellular metabolic process, in Liver, Cell Line (PMID 37399938)
- Diacetyl results in decreased cilium assembly, in Lung, Bronchi, Epithelial Cells (PMID 30710127)
- Diacetyl results in increased cysteine-type endopeptidase activity, in Bronchi, Epithelial Cells, Cells, Cultured, Extracellular Fluid (PMID 32112875)
- Diacetyl affects epithelial structure maintenance, in Bronchi, Epithelial Cells, Cells, Cultured (PMID 32112875)
- [Diacetyl affects mitotic cell cycle process] which results in increased G0 to G1 transition, in Liver, Cell Line (PMID 37399938)
- Diacetyl results in increased lactate dehydrogenase activity, in Bronchi, Epithelial Cells, Cells, Cultured, Extracellular Fluid (PMID 32112875)
- [[Polystyrenes results in increased abundance of Microplastics] which affects metabolic process] which results in decreased abundance of Diacetyl, in Liver, Epithelial Cells, Cell Line, Transformed (PMID 38065500)
- Diacetyl affects mitotic cell cycle process, in Liver, Cell Line (PMID 37399938)
- Diacetyl results in increased positive regulation of interleukin-8 production, in Epithelial Cells, Cell Line (PMID 30851105)
